Organism: Xanthomonas campestris pv. campestris (strain 8004)

Sub-pathway: UDP from UMP (UMPK route)
Step 1 of 1: Uridylate kinase, gene pyrH (XC_2867), UniProt Q4USQ8, EC 2.7.4.22
  UMP + ATP = UDP + ADP [RHEA:24400]
  Regulation: Inhibited by UTP.
  Location: Cytoplasm
  Function: Catalyzes the reversible phosphorylation of UMP to UDP.
  Evidence for the pathway: by sequence model

Sub-pathway: CTP from UDP
Step 2 of 2: CTP synthase, gene pyrG (XC_2534), UniProt Q4UTN9, EC 6.3.4.2
  UTP + L-glutamine + ATP + H2O = CTP + L-glutamate + ADP + phosphate + 2 H(+) [RHEA:26426]
  L-glutamine + H2O = L-glutamate + NH4(+) [RHEA:15889]
  UTP + NH4(+) + ATP = CTP + ADP + phosphate + 2 H(+) [RHEA:16597]
  Regulation: Allosterically activated by GTP, when glutamine is the substrate; GTP has no effect on the reaction when ammonia is the substrate. The allosteric effector GTP functions by stabilizing the protein conformation that binds the tetrahedral intermediate(s) formed during glutamine hydrolysis. Inhibited by the product CTP, via allosteric rather than competitive inhibition.
  Evidence for the pathway: by sequence model

Pathway: CTP biosynthesis via de novo pathway (pyrimidine metabolism) in Xanthomonas campestris pv. campestris (strain 8004).
